benzamide
Rattus norvegicus, Comparative Toxicogenomics Database, MeSH C037689

Benzamide results in decreased expression of mRNA:
- Ifng, Il1b, Il2, Nos2, Ptgs2, Tnf (PMID 12411406)

Benzamide results in decreased activity of protein:
- Parp1 (PMID 12411406)

Benzamide results in increased expression of protein:
- Pcna (PMID 11049868)

Interactions in context:
- benzamide analog binds to and results in decreased activity of CXCR1 protein (PMID 17181143)
- benzamide analog binds to and results in decreased activity of CXCR2 protein (PMID 17181143)
- benzamide inhibits the reaction [[Ionomycin co-treated with Tetradecanoylphorbol Acetate] results in increased expression of IFNG mRNA] (PMID 12411406)
- benzamide inhibits the reaction [[Ionomycin co-treated with Tetradecanoylphorbol Acetate] results in increased expression of IL2 mRNA] (PMID 12411406)
- benzamide analog binds to and results in decreased activity of SLC6A9 protein (PMID 18355687)
- benzamide inhibits the reaction [[Ionomycin co-treated with Tetradecanoylphorbol Acetate] results in increased expression of TNF mRNA] (PMID 12411406)

Effects on cell and tissue processes:
- benzamide inhibits the reaction [2,2'-dipyridyl disulfide results in increased apoptotic process], in Embryonic Structures, Prosencephalon, Neurons, Cells, Cultured (PMID 11331359)
